Category: MAPK signaling pathway
Organism: Homo sapiens
Source: CPAD, pathway

Members (31):
ADGRE5, ARL6IP5, BCKDK, BCL2, BIRC7, CASC2, CCDC134, CNDP2, DGKA, F2RL1, FGF16, FGF2, FGFR1, IFNL2, IL13RA2, IQGAP1, KISS1, LTF, MET, MYCN, NPY1R, PIWIL2, PLAAT3, PPARG, RPSA, S100A7, S100A9, SNAI1, TIMP2, TRPM7, VEGFA